Relations of Homo sapiens FGG in Comparative Toxicogenomics Database, through Pathway Commons
Pathway Commons computed the links between genes from records about chemicals. Many just mean that two genes share a chemical or a treatment in the cited papers.

FGG has its expression controlled by BMP4 [PMID 34480604]; EGF [PMID 34480604]; FGF1 [PMID 34480604]; FGF2 [PMID 34480604]; HGF [PMID 34480604]; INHBA [PMID 34480604]; NOG [PMID 27188386]; WNT3A [PMID 34480604].
FGG has its state changed by CYP3A4 [PMID 12616980, 12616983, 12618251, 14561536, 15288212, 22524704].
FGG is affected by 1-Oleoyl-2-acetyl-sn-glycerol [PMID 2440878]; 17alpha-ethynylestradiol [PMID 12616980, 12616983, 12618251, 14561536, 15288212]; 2,3,7,8-tetrachlorodibenzodioxine [PMID 11489354, 18061397, 18796159, 26238291, 34747641]; 5-fluorouracil [PMID 17039268]; ADP [PMID 17303692]; CGP 52608 [PMID 28238834]; CHIR 99021 [PMID 34480604]; L-ascorbic acid [PMID 34480604]; L-ascorbic acid 2-phosphate [PMID 34480604]; N(alpha)-methyl-L-tryptophan [PMID 31054353]; Rosiglitazone [PMID 19556978]; Silver [PMID 26014281]; XAV939 [PMID 34480604]; acetylsalicylic acid [PMID 17303692]; aflatoxin B1 [PMID 27153756]; aflatoxin M1 [PMID 30928695]; aldehyde [PMID 25014914]; all-trans-retinoic acid [PMID 18230668, 23830798]; azaspiracid [PMID 28939011]; benzo[a]pyrene [PMID 17690111, 18061397, 19770486, 21715664, 22316170, 26238291 and 3 more]; benzo[a]pyrene diol epoxide I [PMID 26238291]; benzo[b]fluoranthene [PMID 17690111]; bisphenol A [PMID 30903817]; butanal [PMID 26079696]; cobalt dichloride [PMID 19376846, 24386269].
FGG is affected by copper(II) sulfate [PMID 19549813]; crocidolite asbestos [PMID 18687144, 29279043]; cyclosporin A [PMID 20106945, 21163907, 25562108, 27989131]; dibenz[a,h]anthracene [PMID 17690111]; dicrotophos [PMID 28302478]; dienogest [PMID 15288212]; dorsomorphin [PMID 27188386]; gemcitabine [PMID 17039268]; gestodene [PMID 12616980, 12616983, 12618251]; hydrogen peroxide [PMID 12414654, 20044591]; levonorgestrel [PMID 12618251, 15288212]; malathion [PMID 37047231]; menadione [PMID 12414654, 20044591]; methylmercury chloride [PMID 23179753]; norethisterone [PMID 14561536]; norgestimate [PMID 12618251]; paracetamol [PMID 29067470, 33387578]; pentanal [PMID 26079696]; perfluorobutanesulfonic acid [PMID 33772556]; perfluorooctane-1-sulfonic acid [PMID 33772556]; perfluorooctanoic acid [PMID 33772556]; phenylmercury acetate [PMID 26272509, 27188386]; phorbol 13-acetate 12-myristate [PMID 2440878]; propanal [PMID 26079696]; quercetin [PMID 21632981].
FGG is affected by silicon dioxide [PMID 25895662, 28425640]; silver molecular entity [PMID 29703973]; tert-butyl hydroperoxide [PMID 12414654, 18804290]; urethane [PMID 28818685]; ursodeoxycholic acid [PMID 18422935]; valproic acid [PMID 23179753, 25979313, 27188386, 29154799].
FGG is in a complex with FGA [PMID 19296670]; FGB [PMID 19296670]; RORA.